Pathway figure: Beta Adrenergic Receptors in Keratinocytes
Paper: Beta Adrenergic Receptors in Keratinocytes. Raja K. Sivamani, et al. Dermatol Clin. ;25(4):643-x. PMC2169297, Figure 1
Possible Homo sapiens genes, matched automatically to the figure's text: PRKCD, PRKACB, PRKCB, PRKACG, ADRB2, PRKACA, PRKAR1A, MAPK3, PRKCH, PRKCA, PRKAR2A, PRKAR1B, MAPK1, PRKD3, PRKCZ, PRKCI, PRKCG, PRKCE, PRKAR2B, PRKCQ

Caption: (a) cAMP dependent signaling, (b) PP2A dependent pathway, (c) IP3 and PKC dependent pathway, and (d) pathway for beta2 adrenergic receptor blockade. The signaling depicted in the diagram is unique for keratinocytes. In other cell types, agonist activation of the receptor results in different downstream effector cascades. Dotted lines indicate signaling pathways where causal associations have been demonstrated but definitive mechanisms have not yet been defined (described in text).
